# S15 regulon

Organism: Streptococcus pyogenes M1 GAS
Source: RegPrecise 3
Regulator type: RNA regulatory element
Size: 1 genes in 1 operons
Method: comparative genomics reconstruction; positions are relative to the first gene's start codon

Regulated operons:
Operon rpsO
  Element: TTTTCTTGGTTTTAG... at -63 (score 25.8)
  rpsO (SPy1955): SSU ribosomal protein S15p (S13e)

Biological process: Ribosome biogenesis
Regulator family: RF00114
Regulog: S15 - Streptococcaceae
